Organism: Homo sapiens
Source: CollecTRI
Content: signed transcription factor to target gene interactions collected from curated and text-mined resources

Activated targets (8):
- SLC1A1 (solute carrier family 1 member 1): ExTRI, GEREDB, NTNU curated; PMID 16723357
- RPL30 (ribosomal protein L30): ExTRI, NTNU curated; PMID 8224874, 8597601
- HLA-DRA (major histocompatibility complex, class II, DR alpha): ExTRI, NTNU curated, TRRUST; PMID 11889043, 19280058, 2467188
- ID2 (inhibitor of DNA binding 2): ExTRI, NTNU curated; PMID 17630394
- PTPN6 (protein tyrosine phosphatase non-receptor type 6): ExTRI, NTNU curated; PMID 21719561
- COL1A2 (collagen type I alpha 2 chain): DoRothEA-A, HTRI, TRRUST; PMID 16464847
- HLA-E (major histocompatibility complex, class I, E): ExTRI, NTNU curated; PMID 10779326, 11258423, 12618906, 15461447, 16166641, 16730065, 8051086, 9118943, 9401005, 9806546
- HLA-DOB (major histocompatibility complex, class II, DO beta): SIGNOR, TRRUST; PMID 11823510, 12938212

Repressed targets (5):
- MAP1A (microtubule associated protein 1A): ExTRI, NTNU curated, TRRUST; PMID 12411430
- PCNA (proliferating cell nuclear antigen): DoRothEA-A, ExTRI, NTNU curated, TRRUST; PMID 10336433, 7479004
- MYC (MYC proto-oncogene, bHLH transcription factor): SIGNOR, TRRUST; PMID 10918054, 12032779
- CD70 (CD70 molecule): ExTRI, NTNU curated, TRRUST; PMID 20223637, 21192791
- ITGAL (integrin subunit alpha L): ExTRI, NTNU curated, TRRUST; PMID 20223637, 21192791

Targets with no sign in the literature, counted as activated by default (11):
- HLA-DMB (major histocompatibility complex, class II, DM beta): TRRUST; PMID 11889043
- CIITA (class II major histocompatibility complex transactivator): ExTRI, NTNU curated, TRRUST; PMID 1505960, 15461447
- ADGRG1 (adhesion G protein-coupled receptor G1): ExTRI, NTNU curated; PMID 24531968
- HLA-DPB1 (major histocompatibility complex, class II, DP beta 1): TRRUST; PMID 11889043
- H1-6 (H1.6 linker histone, cluster member): ExTRI; PMID 16676351
- HDAC1 (histone deacetylase 1): TRRUST; PMID 16464847
- TGFB2 (transforming growth factor beta 2): NTNU curated; PMID 22582395
- MSLN (mesothelin): TRRUST; PMID 23025254
- FGF1 (fibroblast growth factor 1): ExTRI, GEREDB, NTNU curated, TRRUST; PMID 20189986, 22415835
- SPATA4 (spermatogenesis associated 4): ExTRI, NTNU curated; PMID 24146794
- IL5RA (interleukin 5 receptor subunit alpha): TRRUST; PMID 10330134, 10706293

Transcription factor: RFX1 (regulatory factor X1)
